Target: NLRP4
Organism: Homo sapiens
Identifier: Q96MN2
Protein name: NACHT, LRR and PYD domains-containing protein 4

Regulation collected from pathway and interaction resources:
CHUK (Inhibitor of nuclear factor kappa-B kinase subunit alpha) acts on NLRP4 [CancerCellMap, HPRD, NetPath, PhosphoPoint, SPIKE, Wang; PMID 12093792]
E2F4 (Transcription factor E2F4) regulates transcription of NLRP4 [HTRIdb; PMID 17531812]
Binding partners, no direction known: NLRC4 [HPRD, InnateDB; PMID 15107016]; NLRP4 [HINT, NetPath; PMID 22928810, 12093792]; SUGT1 [HINT, InnateDB; PMID 17420470, 17435760]

Intercellular roles and location: intracellular, receptor
NetPath pathways: Tumor necrosis factor (TNF) alpha